Organism: Homo sapiens
Category: Metabolite Pathway / Drug Action

Summary
Chlorpheniramine is a histamine-H1 receptor antagonist indicated for the management of symptoms associated with upper respiratory allergies. H1-antihistamines interfere with the agonist action of histamine at the H1 receptor and are administered to attenuate inflammatory process in order to treat conditions such as allergic rhinitis, allergic conjunctivitis, and urticaria. H1-antihistamines act on H1 receptors in T-cells to inhibit the immune response, in blood vessels to constrict dilated blood vessels, and in smooth muscles of lungs and intestines to relax those muscles. H1-antihistamines interfere with the agonist action of histamine at the H1 receptor and are administered to attenuate inflammatory process in order to treat conditions such as allergic rhinitis, allergic conjunctivitis, and urticaria. H1-antihistamines act on H1 receptors in T-cells to inhibit the immune response, in blood vessels to constrict dilated blood vessels, and in smooth muscles of lungs and intestines to relax those muscles. Allergies causes blood vessel dilation which causes swelling (edema) and fluid leakage. Chlorpheniramine also inhibits the H1 histamine receptor on bronchiole smooth muscle myocytes. This normally activates the Gq signalling cascade which activates phospholipase C which catalyzes the production of Inositol 1,4,5-trisphosphate (IP3) and Diacylglycerol (DAG). Because of the inhibition, IP3 doesn't activate the release of calcium from the sarcoplasmic reticulum, and DAG doesn't activate the release of calcium into the cytosol of the endothelial cell. This causes a low concentration of calcium in the cytosol, and it, therefore, cannot bind to calmodulin.Calcium bound calmodulin is required for the activation of myosin light chain kinase. This prevents the phosphorylation of myosin light chain 3, causing an accumulation of myosin light chain 3. This causes muscle relaxation, opening up the bronchioles in the lungs, making breathing easier.

Proteins
Protein kinase C alpha type (PRKCA, P17252); Myosin light chain kinase, smooth muscle (MYLK, Q15746); Histamine H1 receptor (HRH1, P35367); Voltage-dependent P/Q-type calcium channel subunit alpha-1A (CACNA1A, O00555); Voltage-dependent L-type calcium channel subunit beta-1 (CACNB1, Q02641); Voltage-dependent calcium channel subunit alpha-2/delta-2 (CACNA2D2, Q9NY47); Inositol 1,4,5-trisphosphate receptor type 1 (ITPR1, Q14643); Myosin light chain 3 (MYL3, P08590); Calmodulin-1 (CALM1, P0DP23); Phospholipase; Calmodulin; Kinase

Genes in the diagram
GNAQ, PLCB1, PPP1CB

Compounds and other labels in the diagram
Calcium; Chlorpheniramine; diacylglycerol; Histamine; Inhibition; Inositol 1,4,5-trisphosphate; Magnesium; Manganese; Phosphatidylinositol 4,5-bisphosphate; Protein

References
PMID 29126136, PMID 17139284, PMID 17016423, PMID 26499181, PMID 6385987, PMID 7925473, PMID 12508121, PMID 3417683, PMID 3357795, PMID 2789520, PMID 11118617, PMID 10760467, PMID 9628581, PMID 10198165, PMID 8575746

Pathway: Chlorpheniramine H1 Antihistamine Smooth Muscle Relaxation Action Pathway (SMP0174950)